WHSC1: innate immunity interactions
Curated in InnateDB. Organism: Homo sapiens.

APP interacts with WHSC1 (physical association). protein array, PMID 21832049
WHSC1 interacts with NEK7 (physical association; NEK7 dna). chromatin immunoprecipitation assay, head and neck squamous cell carcinoma cell line, PMID 25280969